# PnuR - Shewanellaceae

Organism: Shewanellaceae
Source: RegPrecise 3
Regulator type: Transcription factor
Regulation mode: activator
Genomes: Shewanella oneidensis MR-1 (3 genes); Shewanella putrefaciens CN-32 (3 genes); Shewanella baltica OS155 (2 genes); Shewanella sp W3-18-1 (3 genes)
Most common sites: TAGGAGACAAATGTCCTCTG, AAAGGGACAAAAGTCCGTTT

Regulated gene orthologs, most conserved first:
- nmrP (N-Ribosylnicotinamide phosphorylase (EC 2.4.2.1), predicted): 4 of 4 genomes (SO_4297, Sputcn32_3488, Sbal_3794, Sputw3181_0451)
- SO4295 (NAD(P)H oxidoreductase YRKL (EC 1.6.99.-)): 3 of 4 genomes (SO_4295, Sputcn32_3486, Sputw3181_0453)
- nupC2 (Nucleoside permease NupC): 3 of 4 genomes (SO_4296, Sputcn32_3487, Sputw3181_0452)
- pnuC (Ribosyl nicotinamide transporter, PnuC-like): 1 of 4 genomes (Sbal_3795)

Biological process: NAD biosynthesis
Regulator family: CRP
